Organism: Pyricularia oryzae (strain 70-15 / ATCC MYA-4617 / FGSC 8958) (Rice blast fungus) (Magnaporthe oryzae)

Sub-pathway: (S)-3-hydroxy-3-methylglutaryl-CoA from 3-isovaleryl-CoA
Step 3 of 3: Methylglutaconyl-CoA hydratase 1, mitochondrial, gene AUH1, UniProt G4N954, EC 4.2.1.18
  (3S)-3-hydroxy-3-methylglutaryl-CoA = 3-methyl-(2E)-glutaconyl-CoA + H2O [RHEA:21536] PMID:32431008
  Location: Mitochondrion
  Evidence for the pathway: curator inference (PMID:32431008)

Pathway: L-leucine degradation (amino-acid degradation) in Pyricularia oryzae (strain 70-15 / ATCC MYA-4617 / FGSC 8958) (Rice blast fungus) (Magnaporthe oryzae).
